RHEA:84007: an N(4)-{beta-D-GlcNAc-(1->2)-alpha-D-Man-(1->3)-[beta-D-GlcNAc-(1->2)-alpha-D-Man-(1->6)]-beta-D-Man-(1->4)-beta-D-GlcNAc-(1->4)-[alpha-L-Fuc-(1->6)]-beta-D-GlcNAc}-L-asparaginyl-[protein] + H2O = beta-D-GlcNAc-(1->2)-alpha-D-Man-(1->3)-[beta-D-GlcNAc-(1->2)-alpha-D-Man-(1->6)]-beta-D-Man-(1->4)-beta-D-GlcNAc + an N(4)-{alpha-L-Fuc-(1->6)-beta-D-GlcNAc}-L-asparaginyl-[protein]

Left side:
- an N(4)-{beta-D-GlcNAc-(1->2)-alpha-D-Man-(1->3)-[beta-D-GlcNAc-(1->2)-alpha-D-Man-(1->6)]-beta-D-Man-(1->4)-beta-D-GlcNAc-(1->4)-[alpha-L-Fuc-(1->6)]-beta-D-GlcNAc}-L-asparaginyl-[protein]: GENERIC:13532; reactive part an N(4)-{beta-D-GlcNAc-(1->2)-alpha-D-Man-(1->3)-[beta-D-GlcNAc-(1->2)-alpha-D-Man-(1->6)]-beta-D-Man-(1->4)-beta-D-GlcNAc-(1->4)-[alpha-L-Fuc-(1->6)]-beta-D-GlcNAc}-L-Asn residue (CHEBI:137207)
- H2O [water]: CHEBI:15377; formula H2O, charge 0; SMILES O
Right side:
- beta-D-GlcNAc-(1->2)-alpha-D-Man-(1->3)-[beta-D-GlcNAc-(1->2)-alpha-D-Man-(1->6)]-beta-D-Man-(1->4)-beta-D-GlcNAc [β-D-GlcNAc-(1→2)-α-D-Man-(1→3)-[β-D-GlcNAc-(1→2)-α-D-Man-(1→6)]-β-D-Man-(1→4)-β-D-GlcNAc]: CHEBI:233549; formula C42H71N3O31, charge 0; SMILES CC(=O)N[C@@H]1[C@@H](O)[C@H](O[C@@H]2O[C@H](CO[C@H]3O[C@H](CO)[C@@H](O)[C@H](O)[C@@H]3O[C@@H]3O[C@H](CO)[C@@H](O)[C@H](O)[C@H]3NC(C)=O)[C@@H](O)[C@H](O[C@H]3O[C@H](CO)[C@@H](O)[C@H](O)[C@@H]3O[C@@H]3O[C@H](CO)[C@@H](O)[C@H](O)[C@H]3NC(C)=O)[C@@H]2O)[C@@H](CO)O[C@H]1O
- an N(4)-{alpha-L-Fuc-(1->6)-beta-D-GlcNAc}-L-asparaginyl-[protein]: GENERIC:20280; reactive part an N(4)-{alpha-L-Fuc-(1->6)-beta-D-GlcNAc}-L-Asn residue (CHEBI:233547)
Reaction SMILES (left to right): *N[C@@H](CC(=O)N[C@@H]1O[C@H](CO[C@]2([H])O[C@@H](C)[C@@H](O)[C@@H](O)[C@@H]2O)[C@@H](O[C@@H]2O[C@H](CO)[C@@H](O[C@@H]3O[C@H](CO[C@H]4O[C@H](CO)[C@@H](O)[C@H](O)[C@@H]4O[C@@H]4O[C@H](CO)[C@@H](O)[C@H](O)[C@H]4NC(C)=O)[C@@H](O)[C@H](O[C@H]4O[C@H](CO)[C@@H](O)[C@H](O)[C@@H]4O[C@@H]4O[C@H](CO)[C@@H](O)[C@H](O)[C@H]4NC(C)=O)[C@@H]3O)[C@H](O)[C@H]2NC(C)=O)[C@H](O)[C@H]1NC(C)=O)C(*)=O.[H]O[H]>>CC(=O)N[C@@H]1[C@@H](O)[C@H](O[C@@H]2O[C@H](CO[C@H]3O[C@H](CO)[C@@H](O)[C@H](O)[C@@H]3O[C@@H]3O[C@H](CO)[C@@H](O)[C@H](O)[C@H]3NC(C)=O)[C@@H](O)[C@H](O[C@H]3O[C@H](CO)[C@@H](O)[C@H](O)[C@@H]3O[C@@H]3O[C@H](CO)[C@@H](O)[C@H](O)[C@H]3NC(C)=O)[C@@H]2O)[C@@H](CO)O[C@H]1O.*N[C@@H](CC(=O)N[C@@H]1O[C@H](CO[C@]2([H])O[C@@H](C)[C@@H](O)[C@@H](O)[C@@H]2O)[C@@H](O)[C@H](O)[C@H]1NC(C)=O)C(*)=O
Status: approved, chemically balanced.

Literature: PMID:29760474
